deethylatrazine
Rattus norvegicus, Comparative Toxicogenomics Database, MeSH C446541

Deethylatrazine results in increased secretion of protein modified form:
- Pomc (PMID 19690231)
